Organism: Homo sapiens

Complexes listed under this subunit:
[this subunit] x4 [PDB; PDB:6b29, PDB:6uy8]

Subunit: STAC3